Curated chemical-gene interactions, Comparative Toxicogenomics Database
Organism: Rattus norvegicus

Interactions in context:
- the compound inhibits the reaction [AVP protein results in increased abundance of Calcium] (PMID 11356622)
- the compound inhibits the reaction [AVP protein results in increased abundance of Phosphatidic Acids] (PMID 11356622)

Compound: 2-(4-amylcinnamoyl)amino-4-chlorobenzoic acid (MeSH C060048)
